Antitumor effect of apatinib in cancer cells
Apatinib, a Novel Tyrosine Kinase Inhibitor, Promotes ROS-Dependent Apoptosis and Autophagy via the Nrf2/HO-1 Pathway in Ovarian Cancer Cells. Xiaodan Sun, et al. Oxid Med Cell Longev. 2020;2020:3145182. PMC7244982, F7

Schematic representation of the antitumor effect of apatinib in cancer cells. (a) After entering the tumor cell, apatinib competes with adenosine triphosphate (ATP) for binding to the ATP site of VEGFR2, inhibiting angiogenesis by blocking downstream signal transduction, resulting in tumor cell death. (b) Apatinib inhibits OC cell migration by suppressing EMT and promotes ROS-dependent apoptosis and autophagy through negatively regulating the VEGFR2/Nrf2/HO-1-GSH pathway in OC cells. PKC: protein kinase C.
